Caption: Bioenergetic coupling in normal brain. Glycolysis and oxidative metabolism via tricarboxylic acid (TCA) cycle are key pathways in maintaining synaptic function. Both neurons and astrocytes undergo glycolysis even during aerobic conditions. Glucose, which feeds the glycolytic pathway, can enter cells through glucose transporters (GLUTs) or be derived from the breakdown of glycogen in astrocytes. Meeting the energy demand of neurons is highly reliant on the metabolic coupling of neurons to glycolysis and lactate production in astrocytes. There are several key enzymes in glycolysis, including hexokinase (HXK) and lactate dehydrogenase (LDH). This metabolic coupling also requires monocarboxylate transporters (MCTs), which rapidly transport lactate generated by astrocytes into the extracellular space and into neurons. Here lactate is converted back to pyruvate by LDH, which may enter the TCA cycle and oxidative phosphorylation to generate 30–36 molecules of adenosine triphosphate (ATP). This net flow of energetic substrates from astrocytes to neurons to support neuronal activity is termed the “astrocyte-neuron lactate shuttle.”
Paper: Defects in bioenergetic coupling in schizophrenia. Courtney R Sullivan, et al. Biol Psychiatry. ;83(9):739-750. PMC5891385, F1
Pathway figure: Bioenergetic coupling in normal brain
